NAD-dependent histone deacetylase HST4 (HST4, YDR191W, UniProt P53688); also called Homologous to SIR2 protein 4

Organism: Saccharomyces cerevisiae S288C
EC: 2.3.1.286
Location: Nucleus
General function: Transcription
Specific function: NAD-dependent histone deacetylase, which contributes together with HST3 to histone H3 'Lys-56' deacetylation, regulation of telomeric silencing, proper cell cycle progression, DNA damage control, DNA recombination, and genomic maintenance

Reactions
NAD + water <=> hydron + Niacinamide + Adenosine diphosphate ribose

Gene Ontology
Function: binding; ion binding; cation binding; metal ion binding; transition metal ion binding; zinc ion binding; catalytic activity; NAD binding; hydrolase activity, acting on carbon-nitrogen (but not peptide) bonds; hydrolase activity, acting on carbon-nitrogen (but not peptide) bonds, in linear amides; nucleotide binding; NAD or NADH binding; hydrolase activity
Process: regulation of metabolic process; regulation of macromolecule metabolic process; regulation of gene expression; regulation of transcription; cellular process; gene silencing; chromatin silencing; macromolecule modification; macromolecule metabolic process; protein modification process; post-translational protein modification; protein amino acid deacetylation; biological regulation; metabolic process; regulation of biological process

References
PMID 9169867, PMID 17322287, PMID 8810037, PMID 7498786, PMID 10841563, PMID 14562095, PMID 14562106, PMID 16487579, PMID 17106263, PMID 16815704